HHIPL2: innate immunity interactions
Curated in InnateDB. Organism: Homo sapiens.

- ALOX5 interacts with HHIPL2 (physical association). two hybrid, PMID 25416956